NEXMIF (Homo sapiens): relations recorded in Comparative Toxicogenomics Database
Gene-to-gene relations here were derived automatically, often by joining two papers through a shared chemical. They need not mean that one gene acts on the other.

NEXMIF has its expression controlled by NOG [PMID 27188386].
NEXMIF is affected by aflatoxin B1 [PMID 27153756]; belinostat [PMID 27188386]; benzo[a]pyrene [PMID 27901495]; butanal [PMID 26079696]; dorsomorphin [PMID 27188386]; lead(0) [PMID 28903495]; mercury dibromide [PMID 26272509, 27188386]; methylmercury chloride [PMID 28001369]; nickel atom [PMID 24768652, 25583101]; p-chloromercuribenzoic acid [PMID 26272509, 27188386]; panobinostat [PMID 26272509, 27188386]; pentanal [PMID 26079696]; perfluorohexanesulfonic acid [PMID 25812627]; perfluorooctane-1-sulfonic acid [PMID 25812627]; phenylmercury acetate [PMID 26272509, 27188386]; trichostatin A [PMID 24935251, 26272509, 27188386]; triclosan [PMID 30510588]; valproic acid [PMID 23179753, 28001369, 29154799, 29427782].